# Protein S100-A1 (gene S100A1, UniProt P02639, BMDBP02670)

Organism: Bos taurus
Type: enzyme
General function: Involved in calcium ion binding
Specific function: Probably acts as a Ca(2+) signal transducer. In response to an increase in intracellular Ca(2+) levels, binds calcium which triggers a conformational change. This conformational change allows interaction of S1001A with specific target proteins, such as TPR-containing proteins, and the modulation of their activity.

## Associated metabolites
Potassium